S-adenosyl-L-methionine biosynthesis in Shigella boydii serotype 18 (strain CDC 3083-94 / BS512)

Class: Amino-acid biosynthesis

Sub-pathway: S-adenosyl-L-methionine from L-methionine
Step 1 of 1: S-adenosylmethionine synthase, gene metK (SbBS512_E3374), UniProt B2U0W2, EC 2.5.1.6
  L-methionine + ATP + H2O = S-adenosyl-L-methionine + phosphate + diphosphate [RHEA:21080]
  Cofactors: Mg(2+), K(+)
  Location: Cytoplasm
  Evidence for the pathway: by sequence model
